CTP biosynthesis via de novo pathway in Chlorobium phaeovibrioides (strain DSM 265 / 1930) (Prosthecochloris vibrioformis (strain DSM 265))

Class: Pyrimidine metabolism

Sub-pathway: CTP from UDP
Step 2 of 2: CTP synthase, gene pyrG (Cvib_0173), UniProt A4SCI7, EC 6.3.4.2
  UTP + L-glutamine + ATP + H2O = CTP + L-glutamate + ADP + phosphate + 2 H(+) [RHEA:26426]
  L-glutamine + H2O = L-glutamate + NH4(+) [RHEA:15889]
  UTP + NH4(+) + ATP = CTP + ADP + phosphate + 2 H(+) [RHEA:16597]
  Regulation: Allosterically activated by GTP, when glutamine is the substrate; GTP has no effect on the reaction when ammonia is the substrate. The allosteric effector GTP functions by stabilizing the protein conformation that binds the tetrahedral intermediate(s) formed during glutamine hydrolysis. Inhibited by the product CTP, via allosteric rather than competitive inhibition.
  Evidence for the pathway: by sequence model
